EPN3 (Homo sapiens): relations recorded in Comparative Toxicogenomics Database
Gene-to-gene relations here were derived automatically, often by joining two papers through a shared chemical. They need not mean that one gene acts on the other.

EPN3 has its expression controlled by NOG [PMID 27188386]; TGFB1 [PMID 30165855].
EPN3 is affected by 17beta-estradiol [PMID 30165855]; 2,3,7,8-tetrachlorodibenzodioxine [PMID 21632981, 23152189, 33956508]; 2-palmitoylglycerol [PMID 37199045]; CGP 52608 [PMID 28238834]; Lactic Acid [PMID 30851411]; Resveratrol [PMID 23557933]; aflatoxin B1 [PMID 21641981]; benzo[a]pyrene [PMID 21632981, 27195522, 27901495]; bis(2-ethylhexyl) phthalate [PMID 31163220]; cannabidiol [PMID 33244087]; carbamazepine [PMID 24752500, 25979313]; cisplatin [PMID 27392435]; clothianidin [PMID 31626844]; copper(II) sulfate [PMID 19549813]; diclofenac [PMID 24752500]; dorsomorphin [PMID 27188386]; hydrogen peroxide [PMID 20044591]; menadione [PMID 20044591]; mercury dibromide [PMID 26272509, 27188386]; oxaliplatin [PMID 16510598]; panobinostat [PMID 27188386]; phenylmercury acetate [PMID 26272509, 27188386]; propanal [PMID 26079696]; quercetin [PMID 21632981]; silicon dioxide [PMID 25895662].
EPN3 is affected by sodium arsenite [PMID 34032870]; sunitinib [PMID 31533062]; trichostatin A [PMID 24935251]; urethane [PMID 28818685]; valproic acid [PMID 17292431, 23179753, 24383497, 24935251, 25979313, 26272509 and 1 more]; zearalenone [PMID 19371625].
EPN3 is in a complex with RORA.